LPAR2 (lysophosphatidic acid receptor 2)
Signalling relations curated in SPIKE. Organism: Homo sapiens.

- Member of: Rhodopsin-alpha (family)
- Interacts with: TRIP6 (IP) [PMID 16713569]; NHERF2 (Y2H) [PMID 16203867, 17145710]; BCL6 (Y2H) [PMID 17145710]; CFTR (Y2H) [PMID 16203867, 17145710]